Crosstalk among the contact system, complement system, and coagulation/fibrinolytic pathways in the pathogenesis of HAE
Endothelial barrier disorder in hereditary angioedema: molecular mechanisms and therapeutic implications. Nan Zhou, et al. Front Immunol. 2026 Jun 01;17(NA). PMC13265283, F1

Crosstalk among the contact system, complement system, and coagulation/fibrinolytic pathways in the pathogenesis of HAE. The upper panel summarizes the interactions among the contact system, complement system, and coagulation/fibrinolytic pathways in hereditary angioedema (HAE). The principal inhibitory targets of C1 inhibitor (C1-INH) are indicated in red. Deficiency of functional C1-INH leads to dysregulated activation of factor XII (FXII), plasma kallikrein (PKa), and complement-associated serine proteases, resulting in sustained contact system activation. High molecular weight kininogen (HMWK) is cleaved by PK/PKa to release bradykinin (BK), which acts on endothelial B2 receptors to induce vasodilation and increased vascular permeability. The lower panel illustrates the zinc ion (Zn²+)-dependent assembly of the plasma contact system on the endothelial surface. FXII, HMWK, and prekallikrein (PK) are anchored via a multireceptor complex consisting of gC1qR, cytokeratin 1 (CK1), and uPAR, facilitating FXII activation and subsequent bradykinin release

Text mining of the figure suggests these Homo sapiens genes: KNG1, HS3ST6, ANGPT1, VEGFA, VEGFB, VEGFC, VEGFD, PGF, KDR, TEK, BDKRB2, DAB2IP
